# C1a-C1b:*-S1a:C2b-C1b; C2b-C1b:*-*:C1a+C2c-C1b+C1c; C2c-C1c:*-*:C2b+C6a+N1a-C1b+C6a+N1a
KEGG reaction class RC02310 (atom-type changes at the reaction centre, the different atoms and the matched atoms)

Substrate-product pairs
- L-Homocysteine / 2-Aminobut-2-enoate

Reactions
- L-Homocysteine <=> Hydrogen sulfide + 2-Aminobut-2-enoate (R08633)
